Organism: Pseudomonas aeruginosa PAO1
Source: PAMDB

## Proteins
Betaine aldehyde dehydrogenase (betB, PA5373)

## Metabolites
NADH; Oxoglutaric acid; Water; Succinic acid; Hydrogen Ion; Gamma-Aminobutyric acid; NAD; L-Glutamic acid; Succinic acid semialdehyde

Pathway: 4-aminobutanoate degradation I